Text mining of the figure suggests these Homo sapiens genes: TNF, TNFRSF1A, TRADD, TRAF2, RIPK1, MYD88, TRAF6, RELB, NFKB1

Caption: NF-κB signaling pathway and the genes associated with BD-like phenotypes. In the canonical pathway, when signals such as TNF-α and IL-1β are recognized by cytokine receptors, RIPK1 (Receptor-interacting serine/threonine-protein kinase 1) and tumor necrosis factor receptor-associated factor 6 (TRAF6) are ubiquitinated and the IκB kinase (IKK) complex is activated. Activation of the IKK complex leads to IκB phosphorylation and NF-κB (p50/p65) activation. Activated NF-κB is translocated into the nucleus where it activates targeted gene expression. P50 homodimers curb inflammatory reactions. A20 acts on ubiquitination and suppressively regulates this pathway. In particular, upon TNF receptor stimulation, A20 removes K63-linked polyubiquitin chains, thereby preventing the interaction of RIPK1 with NEMO, and subsequently adds K48-linked polyubiquitin chains to RIPK1, targeting it for proteasomal degradation. Furthermore, upon IL-1 receptor binding, A20 removes K63-linked polyubiquitin chains from TRAF6. In the non-canonical pathway, when ligands such as lymphotoxin-β and BAFF (B cell-activating factor belonging to the TNF family) bind to the receptor, NF-κB inducing kinase (NIK) is activated. Phosphorylation of IKK complex by activated NIK leads to p100 (IκB domain) phosphorylation and NF-κB (p52/RelB) activation.
Paper: Primary Immunodeficiency Disease Mimicking Pediatric Bechet’s Disease. Mayuka Shiraki, et al. Children (Basel). 2021 Feb;8(2):75. PMC7911745, F1
Pathway figure: NFKB signaling pathway and the genes associated with BD-like phenotypes
